Organism: Homo sapiens
Category: Metabolite Pathway / Metabolic

## Description
Phosphatidylethanolamines (PE) are a class of phospholipids that incorporate a phosphoric acid headgroup into a diacylglycerol backbone. They are the second most abundant phospholipid in eukaryotic cell membranes, and contrary to phosphatidylcholine, it is concentrated with phosphatidylserine in the cell membrane's inner leaflet. In Homo sapiens, there exist two phosphatidylethanolamine biosynthesis pathways. In the visualization, all enzymes that are dark green in colour are membrane-localized. The first pathway synthesizes phosphatidylethanolamine from ethanolamine via the Kennedy pathway. First, the cytosol-localized enzyme choline/ethanolamine kinase catalyzes the conversion of choline into phosphocholine. Second, choline-phosphate cytidylyltransferase, localized to the endoplasmic reticulum membrane, catalyzes the conversion of phosphocholine to CDP-choline. Last, choline/ethanolaminephosphotransferase catalyzes phosphatidylcholine biosynthesis from CDP-choline. It requires either magnesium or manganese ions as cofactors. Phosphatidylethanolamine is also synthesized from phosphatidylserine at the mitochondrial inner membrane by phosphatidylserine decarboxylase. Phosphatidylserine, itself, is synthesized using a base-exchange reaction with phosphatidylcholine. This reaction is catalyzed by phosphatidylserine synthase which is located in the endoplasmic reticulum membrane.

## Steps
1. Ethanolamine + Adenosine triphosphate => Adenosine diphosphate + Hydrogen Ion + O-Phosphoethanolamine; catalyst: Choline kinase alpha (CHKA); EC 2.7.1.82
2. Cytidine triphosphate + O-Phosphoethanolamine => CDP-Ethanolamine + Pyrophosphate; catalyst: Ethanolamine-phosphate cytidylyltransferase (PCYT2); EC 2.7.7.14
3. CDP-Ethanolamine + DG(11D3/9D3/0:0) => Cytidine monophosphate + PE(11D3/9D3); catalyst: Choline/ethanolaminephosphotransferase 1 (CEPT1)
4. L-Serine + PC(11D3/9D3) => Choline + PS(11D3/9D3); catalyst: Phosphatidylserine synthase 1 (PTDSS1); EC 2.7.8.-
5. PS(11D3/9D3) => PE(11D3/9D3) + Carbon dioxide; catalyst: Phosphatidylserine decarboxylase proenzyme (PISD)

## Linked pathways
Phosphatidylcholine Biosynthesis via PC(11D3/9D3)

## Proteins
Phosphatidylserine synthase 1 (PTDSS1, P48651); Phosphatidylserine decarboxylase proenzyme (PISD, Q9UG56); Ethanolamine-phosphate cytidylyltransferase (PCYT2, Q99447); Choline/ethanolaminephosphotransferase 1 (CEPT1, Q9Y6K0); Choline kinase alpha (CHKA, P35790)

## Metabolites
Adenosine diphosphate; Adenosine triphosphate; CDP-Ethanolamine; Carbon dioxide; Choline; Cytidine monophosphate; Cytidine triphosphate; DG(11D3/9D3/0:0); Ethanolamine; Hydrogen Ion; L-Serine; O-Phosphoethanolamine; PC(11D3/9D3); PE(11D3/9D3); PS(11D3/9D3); Pyrophosphate

## References
PMID 22791820, PMID 10893425, PMID 19915674, PMID 1618328, PMID 16554811, PMID 15489334, PMID 9083101, PMID 14702039

Pathway: Phosphatidylethanolamine Biosynthesis PE(11D3/9D3) (SMP0030325, PW031207)